Organism: Homo sapiens
Source: CellChatDB v2

Ligand -> receptor pairs (+ joins subunits):
- FLRT1 -> ADGRL1 (cell-cell contact; PMID 25728924, 34022279, 27091502, 35907405)
- FLRT2 -> ADGRL1 (cell-cell contact; PMID 25728924, 34022279, 27091502, 35907405)
- FLRT3 -> ADGRL1 (cell-cell contact; PMID 25728924, 34022279, 27091502, 35907405)
- NRXN1 -> ADGRL1 (cell-cell contact; PMID 25728924, 34022279, 27091502, 35907405)
- NRXN2 -> ADGRL1 (cell-cell contact; PMID 25728924, 34022279, 27091502, 35907405)
- NRXN3 -> ADGRL1 (cell-cell contact; PMID 25728924, 34022279, 27091502, 35907405)
- TENM1 -> ADGRL1 (cell-cell contact; PMID 25728924, 34022279, 27091502, 35907405)
- TENM2 -> ADGRL1 (cell-cell contact; PMID 25728924, 34022279, 27091502, 35907405)
- TENM3 -> ADGRL1 (cell-cell contact; PMID 25728924, 34022279, 27091502, 35907405)
- TENM4 -> ADGRL1 (cell-cell contact; PMID 25728924, 34022279, 27091502, 35907405)
- TENM2+FLRT1 -> ADGRL1 (cell-cell contact; PMID 25728924, 34022279, 27091502, 35907405)
- TENM2+FLRT3 -> ADGRL1 (cell-cell contact; PMID 25728924, 34022279, 27091502, 35907405)
- TENM4+FLRT1 -> ADGRL1 (cell-cell contact; PMID 25728924, 34022279, 27091502, 35907405)
- TENM4+FLRT3 -> ADGRL1 (cell-cell contact; PMID 25728924, 34022279, 27091502, 35907405)
- FLRT1 -> ADGRL2 (cell-cell contact; PMID 25728924, 34022279, 27091502, 35907405)
- FLRT2 -> ADGRL2 (cell-cell contact; PMID 25728924, 34022279, 27091502, 35907405)
- FLRT3 -> ADGRL2 (cell-cell contact; PMID 25728924, 34022279, 27091502, 35907405)
- TENM1 -> ADGRL2 (cell-cell contact; PMID 25728924, 34022279, 27091502, 35907405)
- TENM2 -> ADGRL2 (cell-cell contact; PMID 25728924, 34022279, 27091502, 35907405)
- TENM3 -> ADGRL2 (cell-cell contact; PMID 25728924, 34022279, 27091502, 35907405)
- TENM4 -> ADGRL2 (cell-cell contact; PMID 25728924, 34022279, 27091502, 35907405)
- TENM2+FLRT3 -> ADGRL2 (cell-cell contact; PMID 25728924, 34022279, 27091502, 35907405)
- FLRT1 -> ADGRL3 (cell-cell contact; PMID 25728924, 34022279, 27091502, 35907405)
- FLRT2 -> ADGRL3 (cell-cell contact; PMID 25728924, 34022279, 27091502, 35907405)
- FLRT3 -> ADGRL3 (cell-cell contact; PMID 25728924, 34022279, 27091502, 35907405)
- TENM1 -> ADGRL3 (cell-cell contact; PMID 25728924, 34022279, 27091502, 35907405)
- TENM2 -> ADGRL3 (cell-cell contact; PMID 25728924, 34022279, 27091502, 35907405)
- TENM3 -> ADGRL3 (cell-cell contact; PMID 25728924, 34022279, 27091502, 35907405)
- TENM4 -> ADGRL3 (cell-cell contact; PMID 25728924, 34022279, 27091502, 35907405)
- UNC5A -> ADGRL3 (cell-cell contact; PMID 25728924, 34022279, 27091502, 35907405)
- TENM3+FLRT1 -> ADGRL3 (cell-cell contact; PMID 25728924, 34022279, 27091502, 35907405)
- TENM3+FLRT3 -> ADGRL3 (cell-cell contact; PMID 25728924, 34022279, 27091502, 35907405)

Ligand-side genes: FLRT1 (Leucine-rich repeat transmembrane protein FLRT1); FLRT2 (Leucine-rich repeat transmembrane protein FLRT2); FLRT3 (Leucine-rich repeat transmembrane protein FLRT3); NRXN1 (Neurexin-1); NRXN2 (Neurexin-2); NRXN3 (Neurexin-3); TENM1 (Teneurin-1); TENM2 (Teneurin-2); TENM3 (Teneurin-3); TENM4 (Teneurin-4); UNC5A (Netrin receptor UNC5A)
Receptor genes: ADGRL1 (Adhesion G protein-coupled receptor L1); ADGRL2 (Adhesion G protein-coupled receptor L2); ADGRL3 (Adhesion G protein-coupled receptor L3)

Signalling family: ADGRL signalling